Organism: Chlorobium phaeovibrioides (strain DSM 265 / 1930) (Prosthecochloris vibrioformis (strain DSM 265))

Sub-pathway: succinate from succinyl-CoA (ligase route)
Step 1 of 1: Succinate--CoA ligase [ADP-forming] subunit beta, gene sucC (Cvib_0553), UniProt A4SDL6, EC 6.2.1.5
  succinyl-CoA + ADP + phosphate => succinate + ATP + CoA [RHEA:17661]
  succinyl-CoA + GDP + phosphate => GTP + succinate + CoA [RHEA:22120]
  Cofactors: Mg(2+)
  Evidence for the pathway: by sequence model

Pathway: tricarboxylic acid cycle (carbohydrate metabolism) in Chlorobium phaeovibrioides (strain DSM 265 / 1930) (Prosthecochloris vibrioformis (strain DSM 265)).
